(GlcN)2 (Kdo)2 (Lgro-manHep)2
KEGG glycan G13207

Properties:
  Mass: 1165
  Composition: (GlcN)2 (Kdo)2 (Lgro-manHep)2
